Curated lipid reactions of one Homo sapiens enzyme (SwissLipids):

1. 1,2-diacyl-sn-glycero-3-phospho-1D-myo-inositol-4,5-bisphosphate + ATP => 1,2-diacyl-sn-glycero-3-phospho-1D-myo-inositol-3,4,5-trisphosphate + H+ + ADP (RHEA:21293)
2. ATP + 1,2-diacyl-sn-glycero-3-phospho-1D-myo-inositol => ADP + H+ + 1,2-diacyl-sn-glycero-3-phospho-1D-myo-inositol-3-phosphate (RHEA:12710)
3. 1,2-diacyl-sn-glycero-3-phospho-1D-myo-inositol-4-phosphate + ATP => ADP + H+ + 1,2-diacyl-sn-glycero-3-phospho-1D-myo-inositol-3,4-bisphosphate (RHEA:18374)

Name of this entry: PIK3CG (Phosphatidylinositol 4,5-bisphosphate 3-kinase catalytic subunit gamma isoform, P48736), Homo sapiens.